Text mining of the figure suggests these Homo sapiens genes: RASA1, RGS6, TF, OPN1MW, OPN1MW2, OPN1MW3, SLC25A1, MTG1, ARHGEF2, SLC2A4RG

Caption: A) Archetypical signaling pathway, a membrane receptor senses the presence of the signaling molecules and transmits the signal through a kinase cascade, culminating in a transcriptional response. B) Prion self-assembly can provide an enduring record of previous exposure, maintaining the response even after the signaling molecule is gone. C) Prion-based self-assembly can amplify a response, recruiting more signaling molecules and ensuring fidelity by reducing noise in the system. All figures were created with Biorender (Biorender.com)
Paper: Protein self-assembly: A new frontier in cell signaling. Shady Saad, et al. Curr Opin Cell Biol. ;69:62-69. PMC8058241, F1
Pathway figure: Integration of prion-like behavior into signal transduction pathways
